Compound: Boschnialactone
KEGG compound C09772

## Properties
Formula: C9H14O2
Exact mass: 154.0994
Mol weight: 154.21

## Classification
Phytochemical compounds > Terpenoids > Monoterpenoids (C10) > Iridoids

## Cross-references
CAS: 17957-87-8
PubChem: 11960
ChEBI: 3158
KNApSAcK: C00003074
J-GLOBAL: J37.623J
